beraprost
Mus musculus, Comparative Toxicogenomics Database, MeSH C048081

Beraprost results in decreased expression of mRNA:
- Hgf (PMID 28887131)

Interactions in context:
- beraprost inhibits the reaction [[Galactosamine co-treated with lipopolysaccharide, E coli O55-B5] results in increased cleavage of CASP3 protein] (PMID 28887131)
- (2-(4-(4-isopropoxybenzyl)-phenylamino) imidazoline) inhibits the reaction [beraprost inhibits the reaction [[Galactosamine co-treated with lipopolysaccharide, E coli O55-B5] results in increased expression of GPT protein]] (PMID 28887131)
- beraprost inhibits the reaction [[Galactosamine co-treated with lipopolysaccharide, E coli O55-B5] results in increased expression of GPT protein] (PMID 28887131)
- beraprost inhibits the reaction [[Galactosamine co-treated with lipopolysaccharide, E coli O55-B5] results in increased expression of HBEGF mRNA] (PMID 28887131)
- beraprost inhibits the reaction [[Galactosamine co-treated with lipopolysaccharide, E coli O55-B5] results in increased expression of MPO protein] (PMID 28887131)
- beraprost inhibits the reaction [[Galactosamine co-treated with lipopolysaccharide, E coli O55-B5] results in increased expression of NFE2L2 mRNA] (PMID 28887131)
- beraprost inhibits the reaction [[Galactosamine co-treated with lipopolysaccharide, E coli O55-B5] results in increased phosphorylation of STAT3 protein] (PMID 28887131)
- beraprost inhibits the reaction [[Galactosamine co-treated with lipopolysaccharide, E coli O55-B5] results in increased expression of TNF mRNA] (PMID 28887131)

Effects on cell and tissue processes:
- beraprost inhibits the reaction [[Galactosamine co-treated with lipopolysaccharide, E coli O55-B5] results in increased leukocyte migration involved in inflammatory response], in Liver (PMID 28887131)
- beraprost inhibits the reaction [[Galactosamine co-treated with lipopolysaccharide, E coli O55-B5] results in increased reactive oxygen species biosynthetic process], in Liver (PMID 28887131)
